MNXR141812: all-trans-retinol dehydrogenase (NAD(+))

Reaction: 13-cis-retinol + NADP(+) = 13-cis-retinal + H(+) + NADPH
Mass and charge balanced.
Compounds:
- 13-cis-retinol (MNXM1363774; chebi:45479), C20H30O, charge 0, SMILES CC1=C(/C=C/C(C)=C/C=C/C(C)=C\CO)C(C)(C)CCC1
- NADP(+) (MNXM5; chebi:58349), C21H25N7O17P3, charge -3, SMILES NC(=O)C1=CC=C[N+]([C@@H]2O[C@H](COP(=O)([O-])OP(=O)([O-])OC[C@H]3O[C@@H](N4C=NC5=C4N=CN=C5N)[C@H](OP(=O)([O-])[O-])[C@@H]3O)[C@@H](O)[C@H]2O)=C1
- 13-cis-retinal (MNXM1364168; chebi:45487), C20H28O, charge 0, SMILES CC1=C(/C=C/C(C)=C/C=C/C(C)=C\C=O)C(C)(C)CCC1
- H(+) (MNXM1; mnx:PROTON), H, charge 1, SMILES [H+]
- NADPH (MNXM738702; chebi:57783), C21H26N7O17P3, charge -4, SMILES NC(=O)C1=CN([C@@H]2O[C@H](COP(=O)([O-])OP(=O)([O-])OC[C@H]3O[C@@H](N4C=NC5=C4N=CN=C5N)[C@H](OP(=O)([O-])[O-])[C@@H]3O)[C@@H](O)[C@H]2O)C=CC1
EC numbers: 1.1.1.105 (all-trans-retinol dehydrogenase (NAD(+))); 1.1.1.2 (alcohol dehydrogenase (NADP(+)))

The same reaction in each source database:
- Rhea 54920: 13-cis-retinol + NADP(+) = 13-cis-retinal + NADPH + H(+)
- SABIO-RK 9893: H+ + NADPH + 13-cis-Retinal = NADP+ + 13-cis-Retinol
